# RNA-binding protein with multiple splicing
KEGG ortholog K25091
Symbol: RBPMS

Functional classification:
  KEGG Orthology (KO) > Brite Hierarchies > Protein families: genetic information processing > Spliceosome
  Spliceosome > Other splicing related proteins > Spliceosome associated proteins (SAPs) > RNA binding proteins (RBPs)

Genes in model organisms:
  Homo sapiens (human): RBPMS, RBPMS2
  Mus musculus (house mouse): Rbpms, Rbpms2
  Drosophila melanogaster (fruit fly): cpo
  Rattus norvegicus (rat): Rbpms, Rbpms2
  Danio rerio (zebrafish): rbpms2b, rbpms2a

References:
  Shimamoto A et al. A unique human gene that spans over 230 kb in the human chromosome 8p11-12 and codes multiple family proteins sharing RNA-binding motifs. Proc Natl Acad Sci U S A 93:10913-7 (1996) PMID:8855282
  Sagnol S et al. Homodimerization of RBPMS2 through a new RRM-interaction motif is necessary to control smooth muscle plasticity. Nucleic Acids Res 42:10173-84 (2014) doi:10.1093/nar/gku692
